An enzyme class
Reactions measured:
- Acetyl-CoA + Leaf alcohol <-> Coenzyme A + (Z)-3-Hexen-1-ol acetate

EC 2.3.1.195, (Z)-3-hexen-1-ol acetyltransferase (SABIO-RK enzyme)
Other names: acetyl-CoA:(3Z)-hex-3-en-1-ol acetyltransferase; CHAT; At3g03480
Class: Transferases > Acyltransferases > Acyltransferases